KtzQ, Flavin-dependent halogenase (MITE MITE0000029; uniprot A8CF75, genpept ABV56597.1)

Organism: Kutzneria sp. 744
Cluster: Kutzneride 1, Kutzneride 2, Kutzneride 3, Kutzneride 4 (MIBiG BGC0000378)
Cofactors: Flavin mononucleotide

Reaction 1: halogenation. KtzQ is a regiospecific halogenase that catalyzes the chlorination of L-Trp at C7 position to yield 7-chlorotryptophan
  NC(Cc1c[nH]c2ccccc12)C(=O)O => NC(Cc1c[nH]c2c(Cl)cccc12)C(=O)O (C7 chlorination of L-tryptophan) [intermediate]
  reaction SMARTS: [#7:1]-[#6:2](-[#6:13](-[#8:15])=[#8:14])-[#6:3]-[#6:4]1:[#6:12]2:[#6:7](:[#6:8]:[#6:9]:[#6:10]:[#6:11]:2):[#7:6]:[#6:5]:1>>[#7:1]-[#6:2](-[#6:13](-[#8:15])=[#8:14])-[#6:3]-[#6:4]1:[#6:12]2:[#6:7](:[#6:8](-[Cl]):[#6:9]:[#6:10]:[#6:11]:2):[#7:6]:[#6:5]:1
  Rhea 26494, EC 1.14.19.9
  evidence: In vitro assay; doi:10.1021/ja806467a

References: doi:10.1021/ja806467a